Reaction: 2,3,5-Trichlorodienelactone (MNXM734534) + H2O (WATER) = 2,3,5-trichloromaleylacetic acid (MNXM8039)
Mass and charge balanced.
Compounds:
- 2,3,5-Trichlorodienelactone (MNXM734534; keggC:C18242), C6HCl3O4, charge 0, SMILES O=C1O/C(=C(/Cl)C(=O)O)C(Cl)=C1Cl
- H2O (WATER; mnx:WATER), H2O, charge 0, SMILES [H]O[H]
- 2,3,5-trichloromaleylacetic acid (MNXM8039; chebi:19297), C6H3Cl3O5, charge 0, SMILES O=C(O)/C(Cl)=C(/Cl)C(=O)C(Cl)C(=O)O

The same reaction in each source database:
- KEGG: 2,3,5-Trichlorodienelactone + H2O <=> 2,3,5-Trichloromaleylacetate
- ModelSEED: H2O + 2,3,5-Trichlorodienelactone = H+ + 2,3,5-Trichloromaleylacetate

Names: 2,3,5-trichlorodienelactone lactonohydrolase; R09136; carboxymethylenebutenolidase
EC numbers: 3.1.1.45 (carboxymethylenebutenolidase)
Source identifiers: KEGG R09136, ModelSEED rxn15998
MetaNetX MNXR112573
